Caption: PK/ADA model for immunogenicity assessment. This PK/ADA model is based on the empirical modeling of protein drug–ADA interactions. With repeated dosing of the drug (e.g., via s.c. or i.v. route), ADA may be raised against the drug. The dashed arrow denotes the accumulated drug dose driving the generation of ADA [Eq. () in the text]. To account for the time delay to generate ADA, putative ADA doses are injected as boluses into a hypothetical compartment “ADA depot”. The ADA subsequently pass through a series of delay compartments with a time delay t lag before entering the central compartment. The circulating ADA can bind to the drug reversibly with rate constants k on and k off, form complex, and alter the drug PK by adding additional elimination pathway. The affinity maturation of ADA is modeled by decreasing k off in concert with the drug exposure time [Eq. ()]. By accounting for the ADA-mediated drug clearance in the PK/ADA model, the ADA parameters can be estimated by fitting the drug PK profile
Paper: A Mathematical Model of the Effect of Immunogenicity on Therapeutic Protein Pharmacokinetics. Xiaoying Chen, et al. AAPS J. 2013 Oct;15(4):1141-1154. PMC3787236, F1
Pathway figure: PK/ADA model for immunogenicity assessment
